ADP-L-glycero-beta-D-manno-heptose biosynthesis: steps and enzymes across species

Class: Nucleotide-sugar biosynthesis. Curated in 258 organisms.

Sub-pathway: ADP-L-glycero-beta-D-manno-heptose from D-glycero-beta-D-manno-heptose 7-phosphate
Step 1 of 4:
- Bifunctional protein HldE (EC 2.7.1.167, 2.7.7.70), 199 proteins: D-glycero-beta-D-manno-heptose 7-phosphate + ATP = D-glycero-beta-D-manno-heptose 1,7-bisphosphate + ADP + H(+); D-glycero-beta-D-manno-heptose 1-phosphate + ATP + H(+) = ADP-D-glycero-beta-D-manno-heptose + diphosphate
- D-beta-D-heptose 7-phosphate kinase (EC 2.7.1.167), 1 protein: D-glycero-beta-D-manno-heptose 7-phosphate + ATP = D-glycero-beta-D-manno-heptose 1,7-bisphosphate + ADP + H(+)
Step 2 of 4:
- D-glycero-beta-D-manno-heptose-1,7-bisphosphate 7-phosphatase (EC 3.1.3.82), 21 proteins: D-glycero-beta-D-manno-heptose 1,7-bisphosphate + H2O = D-glycero-beta-D-manno-heptose 1-phosphate + phosphate
- D-glycero-alpha-D-manno-heptose-1,7-bisphosphate 7-phosphatase (EC 3.1.3.83), 1 protein: D-glycero-alpha-D-manno-heptose 1,7-bisphosphate + H2O = D-glycero-alpha-D-manno-heptose 1-phosphate + phosphate
Step 3 of 4:
- Bifunctional protein HldE (EC 2.7.1.167, 2.7.7.70), 199 proteins: D-glycero-beta-D-manno-heptose 7-phosphate + ATP = D-glycero-beta-D-manno-heptose 1,7-bisphosphate + ADP + H(+); D-glycero-beta-D-manno-heptose 1-phosphate + ATP + H(+) = ADP-D-glycero-beta-D-manno-heptose + diphosphate
- D-beta-D-heptose 1-phosphate adenylyltransferase (EC 2.7.7.70), 1 protein: D-glycero-beta-D-manno-heptose 1-phosphate + ATP + H(+) = ADP-D-glycero-beta-D-manno-heptose + diphosphate
Step 4 of 4:
- ADP-L-glycero-D-manno-heptose-6-epimerase (EC 5.1.3.20), 158 proteins: ADP-D-glycero-beta-D-manno-heptose = ADP-L-glycero-beta-D-manno-heptose
